SEED subsystem: Copper homeostasis

Copper is an important element in cell physiology. It is a part of prosthetic centers of oxidases and cytochrome biogenesis proteins. High concentration of copper can be however harmful and accurate balance of copper is a part of natural cell homeostasis. Different functions related to copper homeostasis are comprising this SS.

In several organisms ,like: Oceanicola batsensis HTCC2597 [B],Roseobacter sp. MED193 [B]a nd other with variant code 40*, copper oxidases are coupled to cytochrome c biogenesis operon. There occured to be an interesting explanation to it (see an abstact below):

Appl Environ Microbiol. 1998 Oct;64(10):3556-62.
The cytochrome c maturation operon is involved in manganese oxidation in Pseudomonas putida GB-1.
de Vrind JP, Brouwers GJ, Corstjens PL, den Dulk J, de Vrind-de Jong EW.

A Pseudomonas putida strain, strain GB-1, oxidizes Mn2+ to Mn oxide in the early stationary growth phase. It also secretes a siderophore (identified as pyoverdine) when it is subjected to iron limitation. After transposon (Tn5) mutagenesis several classes of mutants with differences in Mn2+ oxidation and/or secretion of the Mn2+-oxidizing activity were identified. Preliminary analysis of the Tn5 insertion site in one of the nonoxidizing mutants suggested that a multicopper oxidase-related enzyme is involved in Mn2+ oxidation. The insertion site in another mutant was preliminarily identified as a gene involved in the general protein secretion pathway. Two mutants defective in Mn2+-oxidizing activity also secreted porphyrins into the medium and appeared to be derepressed for pyoverdine production. These strains were chosen for detailed analysis. Both mutants were shown to contain Tn5 insertions in the ccmF gene, which is part of the cytochrome c maturation operon. They were cytochrome oxidase negative and did not contain c-type cytochromes. Complementation with part of the ccm operon isolated from the wild type restored the phenotype of the parent strain. These results indicate that a functional ccm operon is required for Mn2+ oxidation in P. putida GB-1. A possible relationship between porphyrin secretion resulting from the ccm mutation and stimulation of pyoverdine production is discussed.


Only copper related functions subset composition is reflected in variant code with an exception of 40* variants, which were designated above.